Organism: Mus musculus
Source: TRRUST v2
Content: regulatory links found by sentence-based text mining and checked by hand

Activated targets (3):
- Ikbkb (inhibitor of kappaB kinase beta): PMID 16893890
- Junb (jun B proto-oncogene, AP-1 transcription factor subunit): PMID 11602259
- Nfkb1 (nuclear factor of kappa light polypeptide gene enhancer in B cells 1, p105): PMID 20080763

Transcription factor: Nr2c2 (nuclear receptor subfamily 2, group C, member 2)
